Organism: Homo sapiens

Regulation collected from pathway and interaction resources:
AR (Androgen receptor) regulates transcription of [this gene product] [HTRIdb; PMID 20610535]
Binding partners, no direction known: BMP1 [HPRD, SPIKE; PMID 16169070]; CACNA1A [InnateDB, Lit-BM-17; PMID 21078624]; CHGB [HPRD, SPIKE; PMID 16169070, 17145710]; PPP1CA [HINT, HPRD, IntAct, Lit-BM-17; PMID 22321011, 28330616, 33961781, 15231748, 26186194]; PPP1CC [HINT, Lit-BM-17; PMID 21382349, 23080069, 24366813, 28330616, 33961781, 26186194, 26496610]; PRMT1 [HPRD, SPIKE; PMID 16169070, 17145710]; RB1CC1 [SPIKE; PMID 20562859]

Intercellular roles and location: intracellular

Target: YLPM1
Identifier: P49750
Protein name: YLP motif-containing protein 1